Organism: Homo sapiens

Regulation collected from pathway and interaction resources:
AR (Androgen receptor) regulates transcription of [this gene product] [HTRIdb; PMID 20610535]
FOXA1 (Hepatocyte nuclear factor 3-alpha) regulates transcription of [this gene product] [PAZAR, ReMap, DoRothEA confidence B; PMID 21572391]

Intercellular roles and location: ecm, intracellular, ligand, secreted

Target: FSTL5
Identifier: Q8N475
Protein name: Follistatin-related protein 5